Caption: Glycolysis pathway. ATP, adenosine triphosphate; ADP, adenosine diphosphate; NAD, an oxidised form of nicotinamide adenine dinucleotide; NADH, a reduced form of nicotinamide adenine dinucleotide
Paper: A Comprehensive Review of Acute Type A Aortic Dissection: Epidemiology, Classification, Management Strategies, Mortality Risk Assessment, and Ethical Considerations for Patients who Refuse Blood Transfusions. Andrei M. Belyaev, et al. Rev Cardiovasc Med. 2025 Oct;26(10). PMC12593736, F1
Pathway figure: Glycolysis pathway
